Reactions and enzymes of one metabolic pathway
- crotonobetainyl-CoA hydratase (EC 4.2.1.149) [Escherichia coli K-12 caiD]: L-carnitinyl-CoA = (E)-4-(trimethylammonio)but-2-enoyl-CoA + H2O
   note: natural substrates
   ids: MetaCyc CARNDETRU-RXN; SABIO-RK 15548; BRENDA BR51002
-  (EC 6.2.1): gamma-butyrobetaine + coenzyme A + ATP = gamma-butyrobetainyl-CoA + ADP + phosphate
   note: natural substrates
   ids: MetaCyc RXN-22884
-  (EC 3.1.2): (R)-carnitinyl-CoA + H2O = L-carnitine + coenzyme A + H+
   note: natural substrates
   ids: MetaCyc RXN-22886
-  (EC 1.3.8): gamma-butyrobetainyl-CoA + FAD + H+ = crotonobetainyl-CoA + FADH2
   note: natural substrates
   ids: MetaCyc RXN-22885
Gene names in square brackets are Swiss-Prot proteins with that EC number.

Pathway: gamma-butyrobetaine degradation III (MetaCyc pathway; reactions matched in BKMS-react)